Organism: Homo sapiens
Location: Cytoplasm; Cell projection; cilium; Isoform 5:Nucleus; flagellum
General function: Involved in cAMP-dependent protein kinase regulator activity
Specific function: May function as a regulator of both motility- and head- associated functions such as capacitation and the acrosome reaction. Isoform 1 binds calcium in vitro. Isoform 2 and isoform 6 probably bind calcium. Isoform 3 and isoform 5 do not bind calcium in vitro. Isoform 4 probably does not bind calcium
Domains: RIIa (PF02197)

Associated metabolites:
Calcium

Gene Ontology:
Function: camp-dependent protein kinase regulator activity; protein kinase regulator activity; kinase regulator activity; enzyme regulator activity
Process: signal transduction; regulation of cellular process; regulation of biological process; biological regulation

References:
PMID 14702039, PMID 15489334, PMID 15752768, PMID 12509440, PMID 11820818, PMID 16139264

Protein: Calcium-binding tyrosine phosphorylation-regulated protein (gene CABYR, UniProt O75952, HMDBP07490, locus 18q11.2); also called CT88, Calcium-binding protein 86, Cancer/testis antigen 88, FSP-2, Fibrousheathin II, Fibrousheathin-2, Testis-specific calcium-binding protein CBP86